Candidate Homo sapiens genes, from OCR of the figure and alias matching: GSK3B, TNF, FOXA1, SETD2

Caption: A model depicted that FBW7 was a novel E3 ligase for GSK-3β-induced degradation of NFAT1, and NFAT1 increased TNF expression to upregulate PD-L1 expression in RCC cells. Then, overactivation of the PI3K/AKT/GSK-3β signaling pathway stabilized NFAT1 in sunitinib-resistant RCC cells. Furthermore, we found that downregulation of SETD2 and FOXA1 expression contributed to the decrease in FBW7 expression in sunitinib-resistant RCC cells. Thus, the FBW7/NFAT1 axis played a role in the RCC response to TKIs and ICIs
Paper: A novel FBW7/NFAT1 axis regulates cancer immunity in sunitinib-resistant renal cancer by inducing PD-L1 expression. Wentao Liu, et al. J Exp Clin Cancer Res. 2022;41:38. PMC8790872, F7
Pathway figure: Novel FBW7/NFAT1 axis regulates cancer immunity in sunitinib-resistant renal cancer by inducing PD-L1 expression
